NAD(+) biosynthesis in Streptococcus pyogenes serotype M3 (strain ATCC BAA-595 / MGAS315)

Class: Cofactor biosynthesis

Sub-pathway: deamido-NAD(+) from nicotinate D-ribonucleotide
Step 1 of 1: Probable nicotinate-nucleotide adenylyltransferase, gene nadD (SpyM3_0226), UniProt P0DC62, EC 2.7.7.18
  nicotinate beta-D-ribonucleotide + ATP + H(+) = deamido-NAD(+) + diphosphate [RHEA:22860]
  Function: Catalyzes the reversible adenylation of nicotinate mononucleotide (NaMN) to nicotinic acid adenine dinucleotide (NaAD).
  Evidence for the pathway: by sequence model

Sub-pathway: NAD(+) from deamido-NAD(+) (ammonia route)
Step 1 of 1: NH(3)-dependent NAD(+) synthetase, gene nadE (SpyM3_1392), UniProt P0DC64, EC 6.3.1.5
  deamido-NAD(+) + NH4(+) + ATP = AMP + diphosphate + NAD(+) + H(+) [RHEA:21188]
  Function: Catalyzes the ATP-dependent amidation of deamido-NAD to form NAD. Uses ammonia as a nitrogen source.
  Evidence for the pathway: by sequence model
